URB1 (SGD:S000001497)
Organism: Saccharomyces cerevisiae S288C
Type: Gene Ontology causal activity model

Annotated activities:
- URB1 has mRNA binding [PMID 23222640]
- URB1 acts in maturation of LSU-rRNA from tricistronic rRNA transcript (SSU-rRNA, 5.8S rRNA, LSU-rRNA) [PMID 15208443]
- URB1 acts in maturation of 5.8S rRNA from tricistronic rRNA transcript (SSU-rRNA, 5.8S rRNA, LSU-rRNA) [PMID 15208443]
Other statements:
- URB1 (located in nucleolus) [PMID 15208443]